Relations of Homo sapiens IMPDH2 in Recon X, through Pathway Commons
These relations were computed from reaction records, so a cited paper may support only one of the underlying steps.

IMPDH2 catalyses a step that follows the step catalysed by AKR1A1 [PMID 12009299, 12669231, 16464785]; AKR1B1 [PMID 12009299, 12669231, 16464785]; AMPD1 [PMID 1400401, 1429593, 2345176, 7763314, 7903306, 9857047 and 1 more]; AMPD2 [PMID 1400401, 1429593, 2345176, 7646062, 7763314, 7903306 and 3 more]; AMPD3 [PMID 1400401, 1429593, 2345176, 7763314, 7903306, 9857047 and 1 more]; ATIC [PMID 7763314, 7903306, 8567683, 9378707, 11096114, 11948179 and 3 more]; GMPR [PMID 218932, 7903306, 8188226, 12009299, 16359702, 16464785]; GMPR2 [PMID 218932, 7903306, 8188226, 12009299, 16359702, 16464785]; HPRT1 [PMID 942489, 3008106, 5767308, 6093778, 6853490, 7763314 and 2 more]; ITPA [PMID 7903306, 11278832, 16464785, 20081199].
IMPDH2 catalyses a step that precedes the step catalysed by GMPS [PMID 942489, 7706277, 7763314, 7903306, 8089153, 16464785 and 1 more]; NT5C2 [PMID 2848805, 7763314, 15699053, 16464785].
IMPDH2 controls consumption of IMP(2-) [PMID 7763314, 7903306, 16464785].
IMPDH2 controls production of 5'-xanthylate(2-) [PMID 7763314, 7903306, 16464785].